TRNA modification in Vibrio parahaemolyticus serotype O3:K6 (strain RIMD 2210633)

Class: tRNA modification

Member: tRNA-cytidine(32) 2-sulfurtransferase, gene ttcA (VP1533), UniProt Q87PG9, EC 2.8.1.-
  cytidine(32) in tRNA + S-sulfanyl-L-cysteinyl-[cysteine desulfurase] + AH2 + ATP => 2-thiocytidine(32) in tRNA + L-cysteinyl-[cysteine desulfurase] + A + AMP + diphosphate + H(+) [RHEA:57048]
  Cofactors: Mg(2+), [4Fe-4S] cluster
  Location: Cytoplasm
  Evidence for the pathway: by sequence model
